ACTN4-HDAC5 complex
Homo sapiens, CORUM

Class II HDACs can be subdivided into class IIa that includes HDAC4, -5, -7, and -9. Alpha-actinin 4 was found to be class IIa HDAC-interacting protein. It interacts with HDAC4 and HDAC5 but not HDAC1 (PMID: 16980305). A splice variant of alpha-actinin 4 is predominantly localized in the nucleus, a pattern distinct from the full-length alpha-actinin 4, which is primarily distributed in the cytoplasm and plasma membrane (PMID: 16980305).

Functions: histone deacetylase activity; histone deacetylase binding; alpha-actinin binding
Disease: Mutations of alpha-actinin 4 are linked to familial focal segmental glomerulosclerosis and deletion of alpha-actinin 4 in mice causes severe glomerular disease. Overexpression and mutations of ACTN4 are linked to human cancers and kidney diseases, respectively (PMID: 16980305).
Cell line: HeLa cells, Hek293 cells
Purification: coimmunoprecipitation; gst pull down; western blot
Reference: PMID 16980305

Subunits (2):
- ACTN4 (actinin alpha 4): Alpha-actinin-4
- HDAC5 (histone deacetylase 5): Histone deacetylase 5
